NAD Metabolism in Homo sapiens
Subsystem of Bordbar2011_HumanErythrocyte_MetabolicNetwork (BioModels MODEL1106080000), a genome-scale metabolic model of Homo sapiens. It holds 11 reactions and 7 genes.

1. NAD kinase (NADK), EC 2.7.1.23
   ATP + NAD+ -> ADP + H+ + NADP+  (cytoplasm)
   Genes: Nadk.1

2. NADP nucleosidase (NADPN), EC 3.2.2.6
   H2O + NADP+ -> ADPribose 2'-phosphate + H+ + Nicotinamide  (cytoplasm)

3. purine-nucleoside phosphorylase (PNP), EC 2.4.2, 2.4.2.1
   Phosphate + N-Ribosylnicotinamide <-> H+ + Nicotinamide + alpha-D-Ribose 1-phosphate  (cytoplasm)
   Genes: Np.1

4. nucleotide phosphatase (NP1), EC 2.4.2.1
   H+ + Nicotinate + alpha-D-Ribose 1-phosphate -> Nicotinate D-ribonucleoside + Phosphate  (cytoplasm)
   Genes: Np.1

5. Nicotinate D-ribonucleotide synthase (ATP) (NICRNS), EC 2.7.1.173
   ATP + Nicotinate D-ribonucleoside -> ADP + H+ + Nicotinate D-ribonucleotide  (cytoplasm)

6. nicotinate-nucleotide adenylyltransferase (NNATr), EC 2.7.7.1, 2.7.7.18
   ATP + H+ + Nicotinate D-ribonucleotide <-> Deamino-NAD+ + Diphosphate  (cytoplasm)
   Genes: Nmnat3.1

7. NAD synthase (glutamine-hydrolysing) (NADS2), EC 6.3.5.1
   ATP + Deamino-NAD+ + L-Glutamine + H2O -> AMP + L-Glutamate + H+ + NAD+ + Diphosphate  (cytoplasm)
   Genes: Nadsyn1.1

8. 5'-nucleotidase (NT5C), EC 3.1.3.-, 3.1.3.5
   H2O + Nicotinate D-ribonucleotide -> Nicotinate D-ribonucleoside + Phosphate  (cytoplasm)
   Genes: Nt5C2.1

9. nicotinamide-nucleotide adenylyltransferase (NMNATr)
   ATP + H+ + NMN <-> NAD+ + Diphosphate  (cytoplasm)
   Genes: Nmnat3.1

10. 5'-nucleotidase (dTMP) (NTD5_a), EC 3.1.3.35, 3.1.3.5, 3.1.3.89
   H2O + NMN -> Phosphate + N-Ribosylnicotinamide  (cytoplasm)
   Genes: Nt5C.1

11. ribosylnicotinamide kinase (RNMK), EC 2.7.1.22
   ATP + N-Ribosylnicotinamide -> ADP + H+ + NMN  (cytoplasm)
   Genes: Nrk1.1

Genes: Nadk.1, Nadsyn1.1, Nmnat3.1, Np.1, Nt5C2.1, Nt5C.1, Nrk1.1